Pathway: germacrene D biosynthesis
Organism: Streptomyces coelicolor (strain ATCC BAA-471 / A3(2) / M145)

Class: Sesquiterpene biosynthesis

Sub-pathway: germacrene D from farnesyl diphosphate
Step 1 of 1: Germacradienol/geosmin synthase, gene cyc2 (SCO6073), UniProt Q9X839, EC 4.2.3.22, 4.2.3.75, 4.1.99.16
  (2E,6E)-farnesyl diphosphate + H2O = (1E,4S,5E,7R)-germacra-1(10),5-dien-11-ol + diphosphate [RHEA:22436] PMID:12556563
  (1E,4S,5E,7R)-germacra-1(10),5-dien-11-ol + H2O = (-)-geosmin + acetone [RHEA:30371] PMID:12556563
  (2E,6E)-farnesyl diphosphate = (-)-germacrene D + diphosphate [RHEA:12016] PMID:12556563
  Cofactors: Mg(2+)
